N-Substituted amino acid (cpd12338) in ModelSEED biochemistry

formula C3H2NO3R2, charge -1, mass 102.0; SMILES *C(=O)NC(*)C(=O)[O-]

KEGG C03523

Formed in:
- H2O + N-Substituted aminoacyl-tRNA <=> H+ + tRNA + N-Substituted amino acid (rxn06624, EC 3.1.1.29)
- H2O + N-Substituted aminoacyl-tRNA <=> ADP + tRNA + N-Substituted amino acid (rxn31678, EC 3.1.1.29)